EC 1.14.13.16: cyclopentanone monooxygenase (BRENDA)
Synonyms: CPMO, CpnB, cyclopentanone monooxygenase, cyclopentanone oxygenase, More
BRENDA pathways: cyclohexanol degradation
KEGG pathways: Microbial metabolism in diverse environments
MetaCyc pathways: cyclohexanol degradation

Protein in Acinetobacter sp.: studied in [Clouthier 2006a, Clouthier 2006b]
Reaction and mechanism in Acinetobacter sp.: cyclopentanone + NADPH + H+ + O2 = 5-valerolactone + NADP+ + H2O (reaction mechanism via key intermediate flavin C4a-peroxide, involving the four-electron reduction of O2 at the expense of a two-electron oxidation of NADPH and a two-electron oxidation of cyclohexanone to epsilon-caprolactone, overview) [Clouthier 2006a]; cyclopentanone + NADPH + H+ + O2 = 5-valerolactone + NADP+ + H2O (residues Phe450 and Phe156 are important for reaction stereospecificity) [Clouthier 2006b]
Natural substrates and products in Acinetobacter sp.: cyclopentanone + NADPH + O2 -> 5-valerolactone + NADP+ + H2O [Clouthier 2006a, Clouthier 2006b]
Substrates and products in Acinetobacter sp.: 4-acetoxy-cyclohexanone + NADPH + O2 -> 4-acetoxy-hexano-6-lactone + NADP+ + H2O (low enantioselectivity) [Clouthier 2006a]; 4-hydroxy-cyclohexanone + NADPH + O2 -> 4-hydroxy-hexano-6-lactone + NADP+ + H2O (high enantioselectivity with 85% formation of the S-isomer, Ser450 is responsible for the high stereoselectivity) [Clouthier 2006a]; 4-methyl-cyclohexanone + NADPH + O2 -> 4-methyl-hexano-6-lactone + NADP+ + H2O (low enantioselectivity) [Clouthier 2006a]; the enzyme acts as Baeyer-Villiger monooxygenase, substrate specificity and enantioselectivity, overview, 4-tert-butylcyclohexanone is a no substrate [Clouthier 2006a]; 4-acetoxy-cyclohexanone + NADPH + O2 -> 4-acetoxy-hexano-6-lactone + NADP+ + H2O [Clouthier 2006b]; 4-allyl-cyclohexanone + NADPH + O2 -> 4-allyl-hexano-6-lactone + NADP+ + H2O [Clouthier 2006b]; 4-ethoxy-cyclohexanone + NADPH + O2 -> 4-ethoxy-hexano-6-lactone + NADP+ + H2O [Clouthier 2006b]; 4-ethyl-cyclohexanone + NADPH + O2 -> 4-ethyl-hexano-6-lactone + NADP+ + H2O [Clouthier 2006b]; 4-hydroxy-4-allyl-cyclohexanone + NADPH + O2 -> ? [Clouthier 2006b]; 4-hydroxy-4-ethyl-cyclohexanone + NADPH + O2 -> ? [Clouthier 2006b]; 4-hydroxy-4-methyl-cyclohexanone + NADPH + O2 -> ? [Clouthier 2006b]; 4-hydroxy-cyclohexanone + NADPH + O2 -> 4-hydroxy-hexano-6-lactone + NADP+ + H2O [Clouthier 2006b]; 4-methoxy-cyclohexanone + NADPH + O2 -> 4-methoxy-hexano-6-lactone + NADP+ + H2O [Clouthier 2006b]; 4-methyl-cyclohexanone + NADPH + O2 -> 4-methyl-hexano-6-lactone + NADP+ + H2O [Clouthier 2006b]; 4-n-propyl-cyclohexanone + NADPH + O2 -> 4-n-propyl-hexano-6-lactone + NADP+ + H2O [Clouthier 2006b]; the enzyme acts as Baeyer-Villiger monooxygenase, substrate specificity and enantioselectivity of wild-type and mutant enzymes, structure-function analysis and comparison to cyclohexanone monooxygenase, EC 1.14.13.22, residues Phe450 and Phe156 are important, overview [Clouthier 2006b]
Cofactors in Acinetobacter sp.: FAD (bound) [Clouthier 2006a, Clouthier 2006b]; NADPH [Clouthier 2006a, Clouthier 2006b]
Variants in Acinetobacter sp.: mutations in the active site residues responsible for stereoselectivity is a shortcut to an improvement in enantioselectivity in the often unselective CPMO, the combination of rational design and random mutagenesis at the predefined positions gives rise to focused libraries for improvement of the catalytic performance of enzymes, including enhanced enantioselectivity, using Complete Active Site Saturation Test, CAST, overview [Clouthier 2006a]; F156H/G157L (site-directed mutagenesis, the mutant shows altered substrate specificity and stereoselectivity compared to the wild-type enzyme) [Clouthier 2006b]; F156L/G157F (site-directed mutagenesis, the mutations improve the hydrophobic active site pocket increasing enzyme selectivity and stereospecificity) [Clouthier 2006b]; F156N/G157Y (site-directed mutagenesis, the mutant shows altered substrate specificity and stereoselectivity compared to the wild-type enzyme) [Clouthier 2006b]; F450C (site-directed mutagenesis, the mutant shows altered substrate specificity and stereoselectivity compared to the wild-type enzyme) [Clouthier 2006b]; F450I (site-directed mutagenesis, the mutant shows altered substrate specificity and stereoselectivity compared to the wild-type enzyme) [Clouthier 2006b]; G119S/F450Y (site-directed mutagenesis, the mutant shows altered substrate specificity and stereoselectivity compared to the wild-type enzyme) [Clouthier 2006b]; active site mutations to improve enantioselectivity of the enzyme towards 4-substituted cyclohexanone substrates, method evaluation, overview, the effect of mutation of residues 449 and 450 does not have a full impact on the improvement of the hydrophobic pocket [Clouthier 2006b]
Subunits in Acinetobacter sp.: sequence alignment, and structure modelling and comparison to cyclophexanone monooxygenase, EC 1.14.13.22, structure-function analysis [Clouthier 2006a]
Cloning in Acinetobacter sp.: overexpression of wild-type and mutants in strains BL121(DE3) and JM109 [Clouthier 2006a]; overexpression of wild-type and mutant enzymes in Escherichia coli [Clouthier 2006b]
Names used in Acinetobacter sp.: CPMO [Clouthier 2006a, Clouthier 2006b]; cf. EC 1.14.13.22, the enzyme belongs to a class of bacterial flavoprotein monooxygenases [Clouthier 2006a]

Protein in Pseudomonas sp.: NCIB 9872 [Griffin 1972, Griffin 1976, Griffin 1973, Trudgill 1990, Bes 1996]
Natural substrates and products in Pseudomonas sp.: cyclopentanone + NADPH + O2 -> 5-valerolactone + NADP+ + H2O [Griffin 1972, Griffin 1976, Griffin 1973, Trudgill 1990, Bes 1996]
Substrates and products in Pseudomonas sp.: 2-methylcyclohexanone + NADPH + O2 -> 1-oxa-2-oxo-3-methylcycloheptane + NADP+ + H2O [Griffin 1976, Griffin 1973]; butan-2-one + NADPH + O2 -> ? [Griffin 1976, Griffin 1973]; cyclobutanone + NADPH + O2 -> butyrolactone + NADP+ + H2O [Griffin 1976, Griffin 1973]; cycloheptanone + NADPH + O2 -> 1-oxa-2-oxocyclooctane + NADP+ + H2O (poor substrate) [Griffin 1976, Griffin 1973]; cyclohexanone + NADPH + O2 -> 1-oxa-2-oxocycloheptane + NADP+ + H2O [Griffin 1976, Griffin 1973]; cyclooctanone + NADPH + O2 -> 1-oxa-2-oxocyclononane + NADP+ + H2O (poor substrate) [Griffin 1976, Griffin 1973]; norbornanone + NADPH + O2 -> ? [Griffin 1976, Griffin 1973]
Cofactors in Pseudomonas sp.: NADPH [Griffin 1972, Griffin 1976, Griffin 1973, Bes 1996]; FAD (FAD : enzyme ratio is 2.2 to 3.5) [Griffin 1976, Trudgill 1990]; FAD [Griffin 1973, Bes 1996]
Inhibitors (-) in Pseudomonas sp.: 5,5'-dithiobis(2-nitrobenzoate) [Griffin 1976, Griffin 1973]; arsenite [Griffin 1976]; Bathocuproine [Griffin 1976, Griffin 1973]; bathophenanthroline [Griffin 1976]; diethyldithiocarbamate [Griffin 1976, Griffin 1973]; iodoacetamide [Griffin 1976]; p-hydroxymercuribenzoate [Griffin 1976, Griffin 1973]
KM in Pseudomonas sp.: 0.001 mM for O2 [Griffin 1976, Trudgill 1990]; 0.15 mM for Cyclopentanone [Trudgill 1990]
Specific activity in Pseudomonas sp.: 4.3-5 µmol/min/mg [Griffin 1976, Griffin 1973, Trudgill 1990]
Subunits in Pseudomonas sp.: trimer or tetramer (3 or 4 * 54000-58000, SDS-PAGE) [Griffin 1976, Griffin 1973, Trudgill 1990]; homotetramer (alpha4, 4 * 50000, SDS-Page) [Bes 1996]
Molecular weight in Pseudomonas sp.: 200000 Da (gel filtration, sedimentation velocity) [Griffin 1976, Griffin 1973]; 194000 Da (ultracentrifugation) [Trudgill 1990]; 200000 Da [Trudgill 1990]; 50000 Da (alpha4, 4 * 50000, SDS-Page) [Bes 1996]
pH optimum in Pseudomonas sp.: 7.7 [Griffin 1976]; 7-7.5 [Griffin 1973]
Oxidation stability in Pseudomonas sp.: reduction of enzyme by visible light in presence of EDTA [Griffin 1976]

Protein in Comamonas sp.: reclassified, formerly named Pseudomonas sp. NCIB 9872 [Iwaki 2002]; studied in [Wang 2003, Mihovilovic 2006]; NCIMB 9872 [Clouthier 2007]; cpnB (Q8GAW0) [Schenkmayerova 2013]
Natural substrates and products in Comamonas sp.: cyclopentanone + NADPH + O2 -> 5-valerolactone + NADP+ + H2O [Iwaki 2002]
Substrates and products in Comamonas sp.: 4-acetoxycyclohexanone + NADPH + H+ + O2 -> 5-acetoxyoxepan-2-one + NADP+ + H2O [Wang 2003]; 4-allyloxycyclohexanone + NADPH + H+ + O2 -> 5-allyloxyoxepan-2-one + NADP+ + H2O [Wang 2003]; 4-benzyloxycyclohexanone + NADPH + H+ + O2 -> 5-benzyloxyoxepan-2-one + NADP+ + H2O [Wang 2003]; 4-chlorocyclohexanone + NADPH + H+ + O2 -> 5-chlorooxepan-2-one + NADP+ + H2O [Wang 2003]; 4-ethoxycyclohexanone + NADPH + H+ + O2 -> 5-ethoxyoxepane-2-one + NADP+ + H2O [Wang 2003]; cyclopentanone + NADPH + H+ + O2 -> 5-valerolactone + NADP+ + H2O [Wang 2003]; (1R,5S)-8-oxabicyclo[3.2.1]oct-6-en-3-one + NADPH + O2 -> (1S,6S)-3,9-dioxabicyclo[4.2.1]non-7-en-4-one + NADP+ + H2O (product: stereospecific (1S,6S)-product formation) [Mihovilovic 2006]; 4-methyl-cyclohexanone + NADPH + O2 -> 4-methyl-hexano-6-lactone + NADP+ + H2O [Schenkmayerova 2013]
Cofactors in Comamonas sp.: FAD [Iwaki 2002]; NADPH [Iwaki 2002, Wang 2003, Mihovilovic 2006]; FAD (enzyme-bound) [Mihovilovic 2006]
Variants in Comamonas sp.: completion of the formal total synthesis of (+)-showdomycin and establishing of the absolute configuration of biooxidation product as (1S,6S)-3,9-dioxabicyclo[4.2.1]non-7-en-4-one, overview [Mihovilovic 2006]
Cloning in Comamonas sp.: overexpression in Escherichia coli [Iwaki 2002, Mihovilovic 2006]; expressed in Escherichia coli [Wang 2003]; expression in Escherichia coli [Schenkmayerova 2013]
Application in Comamonas sp.: synthesis (the enzyme can be used for accessing tetrahydrofuran-based natural products by stereoselective Baeyer-Villiger biooxidation, in particular for the formation of chiral lactones, natural compound synthesis, completion of the formal total synthesis of (+)-showdomycin and establishing of the absolute configuration of biooxidation product as (1S,6S)-3,9-dioxabicyclo[4.2.1]non-7-en-4-one, overview) [Mihovilovic 2006]; synthesis (the Escherichia coli overexpression systems of BaeyerVilliger monooxygenases, cyclohexanone monooxygenase and cyclopentanone monooxygenase and their mutants derived from directed evolution are used as catalysts in oxidations of six 4-substituted cyclohexanones. Several substrates that give negative results with growing cells, afford excellent conversions in the transformations under non-growing conditions) [Clouthier 2007]; synthesis (Baeyer-Villiger biooxidation of 4-methylcyclohexanone to 5-methyloxepane-2-one catalysed by recombinant Escherichia coli overexpressing cyclopentanone monooxygenase encapsulated in polyelectrolyte complex capsules. Viability of encapsulated cells decreases with increasing substrate concentration from 99 to 83%, while substrate conversions decrease from 100 to 6%. Storage stabilization of encapsulated cells is observed by increased substrate conversion form 68 to 96%) [Schenkmayerova 2013]
Names used in Comamonas sp.: CPMO [Mihovilovic 2006, Clouthier 2007, Schenkmayerova 2013]; the enzyme belongs to the flavin-containing BaeyerVilliger monooxygenases, BVMOs [Mihovilovic 2006]; cyclopentanone monooxygenase [Clouthier 2007]; CpnB [Schenkmayerova 2013]

Protein in Thermobifida fusca: phenylacetone monooxygenase enzyme mutant P253F/G254A/R258M/L443F [Carvalho 2018]
Reaction and mechanism in Thermobifida fusca: cyclopentanone + NADPH + H+ + O2 = 5-valerolactone + NADP+ + H2O (the reaction mechanism of BVMO with native substrate phenylacetone proceeds via the formation of a Criegee intermediate with anionic character, which is subsequently rearranged via the migration of alkyl group to yield the product ester, reaction mechanism, overview) [Carvalho 2018]
Natural substrates and products in Thermobifida fusca: cyclopentanone + NADPH + H+ + O2 -> 5-valerolactone + NADP+ + H2O [Carvalho 2018]
Substrates and products in Thermobifida fusca: 2-octanone + NADPH + H+ + O2 -> heptylacetate + NADP+ + H2O [Carvalho 2018]; 2-phenylcyclohexanone + NADPH + H+ + O2 -> ? + NADP+ + H2O (high activity with PAMO enzyme mutant P253F/G254A/R258M/L443F, almost no activity with wild-type PAMO (EC 1.14.13.92)) [Carvalho 2018]; cyclopentanone + NADPH + H+ + O2 -> 5-valerolactone + NADP+ + H2O (high activity with PAMO enzyme mutant P253F/G254A/R258M/L443F, almost no activity with wild-type PAMO (EC 1.14.13.92)) [Carvalho 2018]; the engineered phenylacetone monooxygenase (EC 1.14.13.92) enzyme mutant P253F/G254A/R258M/L443F has almost lost its activity with phenylacetone, but shows higher activity with cyclopentanone instead. Substrate binding analysis, overview [Carvalho 2018]
Cofactors in Thermobifida fusca: FAD [Carvalho 2018]; NADPH [Carvalho 2018]
KM in Thermobifida fusca: steady-state kinetic analysis of the mutant enzyme [Carvalho 2018]; 0.25 mM for 2-Octanone (recombinant mutant P253F/G254A/R258M/L443F, pH 7.4, 25°C) [Carvalho 2018]; 0.8 mM for 2-phenylcyclohexanone (recombinant mutant P253F/G254A/R258M/L443F, pH 7.4, 25°C) [Carvalho 2018]; 1000 mM for Cyclopentanone (recombinant mutant P253F/G254A/R258M/L443F, pH 7.4, 25°C) [Carvalho 2018]
kcat in Thermobifida fusca: 0.3 s-1 for 2-phenylcyclohexanone (recombinant mutant P253F/G254A/R258M/L443F, pH 7.4, 25°C) [Carvalho 2018]; 1.6 s-1 for Cyclopentanone (recombinant mutant P253F/G254A/R258M/L443F, pH 7.4, 25°C) [Carvalho 2018]; 2.3 s-1 for 2-Octanone (recombinant mutant P253F/G254A/R258M/L443F, pH 7.4, 25°C) [Carvalho 2018]
kcat/KM in Thermobifida fusca: 0.0016 mM-1 s-1 for Cyclopentanone (recombinant mutant P253F/G254A/R258M/L443F, pH 7.4, 25°C) [Carvalho 2018]; 0.375 mM-1 s-1 for 2-phenylcyclohexanone (recombinant mutant P253F/G254A/R258M/L443F, pH 7.4, 25°C) [Carvalho 2018]; 9.2 mM-1 s-1 for 2-Octanone (recombinant mutant P253F/G254A/R258M/L443F, pH 7.4, 25°C) [Carvalho 2018]
Function in Thermobifida fusca: evolution (the enzyme belongs to the group I of Baeyer-Villiger monooxygenases (BMVOs)) [Carvalho 2018]; enzyme molecular docking and molecular dynamics, computational modeling, overview [Carvalho 2018]
pH optimum in Thermobifida fusca: 7.4 (assay at) [Carvalho 2018]
Temperature optimum in Thermobifida fusca: 25 °C (assay at) [Carvalho 2018]
Names used in Thermobifida fusca: CPMO [Carvalho 2018]; cf. EC 1.14.13.92 [Carvalho 2018]

Protein in Acinetobacter sp. NCIB 9871: studied in [Clouthier 2006a, Clouthier 2006b]
Natural substrates and products in Acinetobacter sp. NCIB 9871: cyclopentanone + NADPH + O2 -> 5-valerolactone + NADP+ + H2O [Clouthier 2006a, Clouthier 2006b]
Substrates and products in Acinetobacter sp. NCIB 9871: 4-acetoxy-cyclohexanone + NADPH + O2 -> 4-acetoxy-hexano-6-lactone + NADP+ + H2O (low enantioselectivity) [Clouthier 2006a]; 4-hydroxy-cyclohexanone + NADPH + O2 -> 4-hydroxy-hexano-6-lactone + NADP+ + H2O (high enantioselectivity with 85% formation of the S-isomer, Ser450 is responsible for the high stereoselectivity) [Clouthier 2006a]; 4-methyl-cyclohexanone + NADPH + O2 -> 4-methyl-hexano-6-lactone + NADP+ + H2O (low enantioselectivity) [Clouthier 2006a]; the enzyme acts as Baeyer-Villiger monooxygenase, substrate specificity and enantioselectivity, overview, 4-tert-butylcyclohexanone is a no substrate [Clouthier 2006a]; 4-acetoxy-cyclohexanone + NADPH + O2 -> 4-acetoxy-hexano-6-lactone + NADP+ + H2O [Clouthier 2006b]; 4-allyl-cyclohexanone + NADPH + O2 -> 4-allyl-hexano-6-lactone + NADP+ + H2O [Clouthier 2006b]; 4-hydroxy-cyclohexanone + NADPH + O2 -> 4-hydroxy-hexano-6-lactone + NADP+ + H2O [Clouthier 2006b]; the enzyme acts as Baeyer-Villiger monooxygenase, substrate specificity and enantioselectivity of wild-type and mutant enzymes, structure-function analysis and comparison to cyclohexanone monooxygenase, EC 1.14.13.22, residues Phe450 and Phe156 are important, overview [Clouthier 2006b]

Protein in Comamonas sp. NCIMB 9872: cpnB (Q8GAW0) [Rebros 2014]
Cloning in Comamonas sp. NCIMB 9872: overexpression in Escherichia coli [Rebros 2014]
Application in Comamonas sp. NCIMB 9872: drug development (immobilization in polyvinylalcohol gel particles is desirable technique with presumptive impact on industrial applications of recombinant whole-cell BaeyerVilliger monooxygenases as biocatalysts for production of bioactive compounds and precursors of potentially new drugs. An immobilization of Escherichia coli cells with overproduced Baeyer-Villiger monooxygenase improves their stability in repetitive batch biooxidations as compared to free cells. Detected autoinduction of recombinant enzyme in pET22b+ plays a significant role in application of immobilized cells as it may increase specific activity of cells in repetitive use under growing reaction conditions. Original technique for qualitative analysis of enzyme expression within immobilized cells is developed) [Rebros 2014]
Names used in Comamonas sp. NCIMB 9872: CPMO [Rebros 2014]

Natural substrates and products in Pseudomonas sp. N.C.I.B. 9872: cyclopentanone + NADPH + O2 -> 5-valerolactone + NADP+ + H2O [Griffin 1972]

References:
[Griffin 1972] Griffin, M.; Trudgill, P.W. The metabolism of cyclopentanol by Pseudomonas N.C.I.B. 9872 (1972), Biochem. J., 129, 595-603.
[Griffin 1976] Griffin, M.; Trudgill, P.W. Purification and properties of cyclopentanone oxygenase of Pseudomonas NCIB 9872 (1976), Eur. J. Biochem., 63, 199-209.
[Griffin 1973] Griffin, M.; Trudgill, P.W. The purification of cyclopentanone oxygenase from Pseudomonas N.C.I.B.9872 (1973), Biochem. Soc. Trans., 1, 1255-1258.
[Trudgill 1990] Trudgill, P.W. Cyclopentanone 1,2-monooxygenase from Pseudomonas N.C.I.B. 9872 (1990), Methods Enzymol., 188, 77-81.
[Bes 1996] Bes, M.T.; Roberts, S.M.; Wan, P.W.H. Oxidative biotransformations by microorganisms: production of chiral synthons by cyclopentanone monooxygenase from Pseudomonas N.C.I.B. 9872 (1996), J. Mol. Catal. , B Enzym., 1, 127-134.
[Iwaki 2002] Iwaki, H.; Hasegawa, Y.; Wang, S.; Kayser, M.M.; Lau, P.C.K. Cloning and characterization of a gene cluster involved in cyclopentanol metabolism in Comamonas sp. strain N.C.I.M.B. 9872 and biotransformations effected by Eschericha coli-expressed cyclopentanone 1,2-monooxygenase (2002), Appl. Environ. Microbiol., 68, 5671-5684.
[Wang 2003] Wang, S.; Kayser, M.M.; Iwaki, H.; Lau, P.C.K. Monooxygenase-catalyzed Baeyer-Villiger oxidations: CHMO versus CPMO (2003), J. Mol. Catal. B, 22, 211-218.
[Mihovilovic 2006] Mihovilovic, M.D.; Bianchi, D.A.; Rudroff, F. Accessing tetrahydrofuran-based natural products by microbial Baeyer-Villiger biooxidation (2006), Chem. Commun. (Camb. ), 1, 3214-3216.
[Clouthier 2006a] Clouthier, C.M.; Kayser, M.M.; Reetz, M.T. Designing new Baeyer-Villiger monooxygenases using restricted CASTing (2006), J. Org. Chem., 71, 8431-8437.
[Clouthier 2006b] Clouthier, C.M.; Kayser, M.M. Increasing the enantioselectivity of cyclopentanone monooxygenase (CPMO): profile of new CPMO mutants (2006), Tetrahedron Asymmetry, 17, 2649-2653.
[Clouthier 2007] Clouthier, C.M.; Kayser, M.M. Biotransformations with engineered E. coli cells expressing wild-type and mutant Baeyer-Villiger monooxygenases under non-growing conditions (2007), J. Mol. Catal. B, 46, 32-36.
[Schenkmayerova 2013] Schenkmayerova, A.; Bucko, M.; Gemeiner, P.; Katrlik, J. Microbial monooxygenase amperometric biosensor for monitoring of Baeyer-Villiger biotransformation (2013), Biosens. Bioelectron., 50, 235-238.
[Rebros 2014] Rebros, M.; Liptak, L.; Rosenberg, M.; Bucko, M.; Gemeiner, P. Biocatalysis with Escherichia coli-overexpressing cyclopentanone monooxygenase immobilized in polyvinyl alcohol gel (2014), Lett. Appl. Microbiol., 58, 556-563 .
[Carvalho 2018] Carvalho, A.T.P.; Dourado, D.F.A.R.; Skvortsov, T.; de Abreu, M.; Ferguson, L.J.; Quinn, D.J.; Moody, T.S.; Huang, M. Spatial requirement for PAMO for transformation of non-native linear substrates (2018), Phys. Chem. Chem. Phys., 20, 2558-2570 .